TreR - Staphylococcaceae
Staphylococcaceae, RegPrecise 3

Biological process: Trehalose utilization
Effector: Trehalose-6-phosphate
Regulator family: GntR/Others
Regulator type: Transcription factor
Regulation mode: repressor
Genomes: Staphylococcus aureus subsp. aureus N315 (3 genes); Staphylococcus haemolyticus JCSC1435 (3 genes); Staphylococcus saprophyticus subsp. saprophyticus ATCC 15305 (3 genes); Staphylococcus carnosus subsp. carnosus TM300 (4 genes); Macrococcus caseolyticus JCSC5402 (2 genes)
Most common sites: ATAACTTGTCTAGACAAGTTAT, AAAACTTGTCTAGACAAGTTAT, AAAACTTGTATAGACAAGTTAT, ATAACTTGTCTAGACAAGTACA, ACAACTTGTAAATACATGTTGT

Regulated gene orthologs, most conserved first:
- treA (trehalose-6-phosphate hydrolase): 5 of 5 genomes (SA0433, SH2537, SSP2281, Sca_0110, MCCL_1937)
- treR (trehalose-6-phosphate-responsive transcriptional regulator): 5 of 5 genomes (SA0434, SH2536, SSP2280, Sca_0111, MCCL_1936)
- treP (phosphotransferase system trehalose-specific enzyme IIBC component homolog): 4 of 5 genomes (SA0432, SH2538, SSP2282, Sca_0108)
